SynGO synapse annotation of Apoe
GO-CAM causal activity model. Organism: Mus musculus.
Rationale: Fig. 3C: synaptophysin staining is specifically reduced in neocortex and not in the hippocampus of ApoE KO and bEKO mice Literal: "Similar to previously published results, we observed a reduction in synaptophysin immunoreactivity in the neocortex of the ApoE KO mice (Masliah et al., 1995), and this was also observed in the bEKO mice (Fig. 3C). However, contrary to what was previously reported, we did not see a significant reduction in synaptophysin staining in the hippocampus in either the ApoE KO or bEKO mice (Fig. 3C)." Fig 4. reduced theta-burst LTP and synaptic function in both ApoE KO and bEKO mice. Literal: "Slices from bEKO mice showed a reduction in LTP that was similar to ApoE KO slices (Fig. 4A,B). To further compare synaptic strength in these mice, input- output curves were calculated. Similar to the LTP findings, the bEKO and ApoE KO mice had reduced input- output responses compared with the ApoE3/E3 mice (Fig. 4C).". Experimental description: Experiments with a transgenic mouse expressing human APOE only in the peripheral tissue and crossed with an APOE KO mouse. This mouse, called bEKO, does not express APOE in the brain. Literal M&M "The bEKO mouse was generated as the result of the random integration of a human ApoE expression cassette containing an inadvertent mutation (R224Q; Sullivan et al., 1997). The site of transgenic integration has an expression profile that is restricted to peripheral tissues. To generate the bEKO mice, the transgenic mouse line was bred to homozygosity and then backcrossed to ApoE knock-outs (Zhang et al., 1992)."

Annotated activities:
1. activity of Apoe [PMID 27683909]
   part of: regulation of synapse organization (occurs in glutamatergic synapse (part of cerebral cortex)) [PMID 27683909]

Gene products: Apoe